Pathway figure: Tumor suppressor PTEN attenuates PI3K/AKT signaling via PIP3-to-PIP2 conversion
Paper: PTEN defects in cancer, from gene to protein molecular causes and therapeutic targets. Ghaith Khasarah, et al. Discov Oncol. 2025 Dec;16(NA). PMC12394115, F2
Automatic matches of the figure's words to Homo sapiens gene names (unchecked): PDK1, PDK2, ILK, PTEN
Automatic matches of the figure's words to Mus musculus gene names (unchecked): Pdk1, Pdk2, Ilk, Pten

Caption: The tumor suppressor PTEN attenuates PI3K/AKT signaling via PIP3-to-PIP2 conversion. Illustrates the mechanism by which the PI3K/AKT pathway is activated within the cell through a series of signals that begin with the binding of the ligand to the receptor tyrosine kinases and end with the activation of AKT, leading to tumor growth induction, and how PTEN intervenes to inhibit this pathway and counteract tumor development. This image was generated by drawing software to provide a brief overview of the PI3K/AKT pathway and the site of PTEN intervention
